EC 3.1.1.31, 6-phosphogluconolactonase (SABIO-RK enzyme)
Other names: 6-phospho-D-glucono-1,5-lactone lactonohydrolase; phosphogluconolactonase; 6-PGL
Class: Hydrolases > Acting on ester bonds > Carboxylic ester hydrolases

Reactions measured:
- H2O + 6-Phospho-D-glucono-1,5-lactone <-> 6-Phospho-D-gluconate